Microbiome LS (Library Source/Strategy) model is a Named Entity Recognition (NER) model that identifies and annotates microbiome DNA library source or strategy in texts. This is the final model version used to annotate metagenomics publications in Europe PMC and enrich metagenomics studies in MGnify with LS metadata from literature. For more information, please refer to the following blogs: http://blog.europepmc.org/2020/11/europe-pmc-publications-metagenomics-annotations.html https://www.ebi.ac.uk/about/news/service-news/enriched-metadata-fields-mgnify-based-text-mining-associated-publications
Publication: A machine learning framework for discovery and enrichment of metagenomics metadata from open access publications. | Maaly Nassar, Alexander B Rogers, Francesco Talo', Santiago Sanchez, Zunaira Shafique, Robert D Finn, Johanna McEntyre | GigaScience , 8/ 2022 , Volume 11 , pages: giac077 , PubMed ID: 35950838

Format: Other

Annotations: is (1 statement); BioModels Database MODEL2202170009; isDescribedBy (1 statement); PubMed 35950838

This describes Nassar2022 - Microbiome LS NER model (BioModels MODEL2202170009).